Curated chemical-gene interactions, Comparative Toxicogenomics Database
Organism: Acyrthosiphon pisum

Effects on cell and tissue processes:
- the compound results in increased negative regulation of reproductive process, in Genitalia, Female (PMID 28837113)

Compound: stomoxyn (MeSH C510762)
